HrcA regulon
Streptococcus gallolyticus UCN34, RegPrecise 3

Biological process: Heat shock response
Effector: Heat shock
Regulator family: HrcA
Regulator locus tag: GALLO_0241
Regulog: HrcA - Streptococcaceae
Regulator type: Transcription factor
Regulation mode: repressor
Size: 7 genes in 3 operons
Method: comparative genomics reconstruction; positions are relative to the first gene's start codon

Regulated operons:
- groS-groL. Site: TTAGCACTCGATGTATTAGAGTGCTAA at -86 (score 7.5). Genes: groS (GALLO_0124): Heat shock protein 60 family co-chaperone GroES; groL (GALLO_0125): Heat shock protein 60 family chaperone GroEL.
- clpL. Site: ATAGCACTCTTAGCATAAGAGTGCTAA at -144 (score 7.1). Genes: clpL (GALLO_0612): ATP-dependent Clp protease, ATP-binding subunit.
- hrcA-grpE-dnaK-dnaJ. Sites: TTAGCACTCTACTAAAAAGAGTGCTAA at -130 (score 8); TTAGCAGTCGAGGTATATGAGTGCTAA at -47 (score 7.1). Genes: hrcA (GALLO_0241): Heat shock response transcriptional regulator HrcA, HrcA family; grpE (GALLO_0242): Heat shock protein GrpE; dnaK (GALLO_0243): Chaperone protein DnaK; dnaJ (GALLO_0245): Chaperone protein DnaJ.
